MTA1: innate immunity interactions
Curated in InnateDB. Organism: Homo sapiens.

EEB physically associates with MTA1 (physical association). anti bait coimmunoprecipitation, epithelial cell, prostate gland, PMID 24457600
RNF2 (RING1B) physically associates with MTA1 (physical association). coimmunoprecipitation, epithelial cell, prostate gland, PMID 24457600
SUZ12 physically associates with MTA1 (physical association). anti bait coimmunoprecipitation, epithelial cell, prostate gland, PMID 24457600